A biochemical reaction

## Equation
trans,trans-Farnesyl diphosphate <=> Amorpha-4,11-diene + Diphosphate

## Compounds
- Diphosphate (C00013, H4P2O7)
- trans,trans-Farnesyl diphosphate (C00448, C15H28O7P2)
- Amorpha-4,11-diene (C16028, C15H24)

## Substrate-product pairs
- trans,trans-Farnesyl diphosphate / Amorpha-4,11-diene (RC02778)

## Pathways
- Sesquiterpenoid and triterpenoid biosynthesis (map00909)
- Biosynthesis of secondary metabolites (map01110)

Name of this reaction: 2-trans,6-trans-farnesyl-diphosphate diphosphate-lyase (amorpha-4,11-diene-forming)
KEGG reaction R07630

## Enzymes
- amorpha-4,11-diene synthase (EC 4.2.3.24)

## Orthologs
- amorpha-4,11-diene synthase (AMS1, K14178)

## Cross-references
- RHEA: 18328
